Pathway figure: Difluoromethylornithine (DFMO) Enhances the Cytotoxicity of PARP Inhibition in Ovarian Cancer Cells
Paper: Difluoromethylornithine (DFMO) Enhances the Cytotoxicity of PARP Inhibition in Ovarian Cancer Cells. Olivia El Naggar, et al. Med Sci (Basel). 2022 Jun;10(2):28. PMC9230675, F6
Text mining of the figure suggests these Homo sapiens genes: BRCA1, BRCA2, RAD51, ATM, PARP1, XRCC1

Caption: Polyamines contribute to the repair of single-strand and double-strand breaks. Homologous recombination enables cells to achieve high-fidelity repair of double-strand breaks and other complex DNA damage. PARP1 is essential for single-strand break (SSB) repair by binding to DNA at the sites of SSBs and recruiting repair machinery. PARP repair via the base excision repair (BER) pathway is the default repair pathway in HR deficient cells, such as that which occurs with loss of BRCA1 or BRAC2 function. As a DNA damage sensor and master regulator, ATM phosphorylates CHK2 at residue Thr68 followed by autophosphorylation at residue Ser516, activating CHK2 that phosphorylates proteins involved in both base excision repair and HR. CHK2 phosphorylation of PARP facilitates nuclear localization of PARP and enhances PARP activity. CHK2 also phosphorylates XRCC1 at the Thr284 residue, enhancing its interaction with sites of DNA damage and promoting base excision repair. Polyamines are PARP1 cofactors and enhance PARP activity in ssDNA break repair. Polyamines enhance DNA strand exchange activity of Rad51 recombinase in HR repair and may also contribute to PARylation of dsDNA break repair proteins.
